Irbesartan
Rattus, Comparative Toxicogenomics Database, MeSH D000077405

Interactions in context:
- Irbesartan inhibits the reaction [Streptozocin results in decreased expression of NPHS1 mRNA] (PMID 11508272)
- Irbesartan inhibits the reaction [Streptozocin results in decreased expression of NPHS1 protein] (PMID 11508272)
